# deoxysarpagine hydroxylase
EC 1.14.14.136
Class: Oxidoreductases > Acting on paired donors, with incorporation or reduction of molecular oxygen > With reduced flavin or flavoprotein as one donor, and incorporation of one atom of oxygen into the other donor
Systematic name: 10-deoxysarpagine,[reduced NADPH---hemoprotein reductase]:oxygen oxidoreductase (10-hydroxylating)
Also called: DOSH

## Reaction
* 10-deoxysarpagine + [reduced NADPH---hemoprotein reductase] + O2 = sarpagine + [oxidized NADPH---hemoprotein reductase] + H2O

## Reactions in KEGG
* 10-Deoxysarpagine + [Reduced NADPH---hemoprotein reductase] + Oxygen <=> Sarpagine + [Oxidized NADPH---hemoprotein reductase] + H2O (R05828)

## Substrates
* 10-deoxysarpagine; [reduced NADPH---hemoprotein reductase]; O2

## Products
* sarpagine; [oxidized NADPH---hemoprotein reductase]; H2O

## Pathways
* Indole alkaloid biosynthesis (map00901)
* Biosynthesis of secondary metabolites (map01110)

## Comment
* A cytohrome P-450 (heme-thiolate) protein isolated from the plant Rauvolfia serpentina.

## History
* EC 1.14.14.136 created 2005 as EC 1.14.13.91, transferred 2018 to EC 1.14.14.136

## References
* Yu B et al. Deoxysarpagine hydroxylase--a novel enzyme closing a short side pathway of alkaloid biosynthesis in Rauvolfia. Bioorg Med Chem 10:2479-83 (2002) PMID:12057637
